Pathway: protoheme biosynthesis
Organism: Salmonella paratyphi C (strain RKS4594)

Class: Porphyrin-containing compound metabolism

Sub-pathway: protoheme from protoporphyrin-IX
Step 1 of 1: Ferrochelatase, gene hemH (SPC_0504), UniProt C0PVE1, EC 4.98.1.1
  heme b + 2 H(+) = protoporphyrin IX + Fe(2+) [RHEA:22584]
  Location: Cytoplasm
  Evidence for the pathway: by sequence model
